hsa-miR-4685-3p
Mus musculus, miRTarBase

Content: experimentally tested microRNA to target interactions; genes are those of the organism named

Weak evidence from HITS-CLIP聽, PMID 24038734 (2):
Mapk8ip2, Timp3
